# IolR regulon

Organism: Jannaschia sp. CCS1
Source: RegPrecise 3
Regulator type: Transcription factor
Regulation mode: repressor
Size: 14 genes in 4 operons
Method: comparative genomics reconstruction; positions are relative to the first gene's start codon

Regulated operons:
Operon Jann_1421-iolE-Jann_1423
  Site: TTTTGCAAGCGGTTGCAACA at -44 (score 6.9)
  Jann_1421: oxidoreductase
  iolE (Jann_1422): myo-inositol catabolism protein
  Jann_1423: oxidoreductase
Operon iolK-iolL-iolM-Jann_1428-iolB
  Site: TTTTGCAACCGGTTGCAAAA at -126 (score 7.4)
  iolK (Jann_1425): Sugar ABC transporter, substrate-binding protein
  iolL (Jann_1426): Sugar ABC transporter, inner membrane protein
  iolM (Jann_1427): Sugar ABC transporter, ATP-binding protein
  Jann_1428: Phytanoyl-CoA dioxygenase
  iolB (Jann_1429): 5-deoxy-glucuronate isomerase (EC 5.3.1.-)
Operon iolD-iolC-iolB-iolJ-iolG
  Site: TGTTGCAACCGCTTGCAAAA at -97 (score 6.9)
  iolD (Jann_1420): 3D-(3,5/4)-trihydroxycyclohexane-1,2-dione hydrolase
  iolC (Jann_1419): 5-keto-2-deoxygluconokinase (EC 2.7.1.92)
  iolB (Jann_1418): 5-deoxy-glucuronate isomerase (EC 5.3.1.-)
  iolJ (Jann_1417): 5-keto-2-deoxy-D-gluconate-6 phosphate aldolase (EC 4.1.2.29)
  iolG (Jann_1416): Myo-inositol 2-dehydrogenase EC=1.1.1.18
Operon iolR
  Site: TTTTGCAACCGGTTGCAAAA at -95 (score 7.4)
  iolR (Jann_1424): Transcriptional regulator of inositol utilization, LacI famil

Biological process: Inositol utilization
Regulator family: LacI
Regulator locus tag: Jann_1424
Regulog: IolR - Rhodobacterales
